OptFlux repository model iCyc792: Amino sugar and nucleotide sugar metabolism
Organism: an organism that the file does not name
15 reactions and 11 genes.
The model file names no subsystems; reactions are grouped by the subsystem or pathway that their identifiers have in BiGG, VMH, KEGG or MetaCyc, so a group may be only a fragment of its pathway.

- D-Glucosamine1-phosphate <-> D-Glucosamine phosphate in the cytosol. D-Glucosamine 1-phosphate 1,6-phosphomutase (EC 5.4.2.10), encoded by PCC7424_4074.
- H2O + D-Glucosamine phosphate -> NH3 + D-fructose-6-phosphate in the cytosol. D-Glucosamine-6-phosphate ketol-isomerase(deaminating) (EC 3.5.99.6), encoded by PCC7424_5244.
- D-Glucosamine1-phosphate + Acetyl-CoA -> H+ + N-Acetyl-D-glucosamine1-phosphate + CoA in the cytosol. Acetyl-CoA:D-glucosamine-1-phosphate N-acetyltransferase (EC 2.3.1.157), encoded by PCC7424_5279.
- H+ + UTP + N-Acetyl-D-glucosamine1-phosphate -> PPi + UDP-N-acetylglucosamine in the cytosol. UTP:N-acetyl-alpha-D-glucosamine-1-phosphate uridylyltransferase (EC 2.7.7.23), encoded by PCC7424_5279.
- H2O + UDP-N-acetylglucosamine <-> H+ + UDP + N-Acetyl-D-mannosamine in the cytosol. UDP-N-acetyl-D-glucosamine 2-epimerase (EC 5.1.3.14), encoded by PCC7424_3438.
- ATP + N-Acetyl-D-mannosamine -> ADP + N-Acetylmannosamine 6-phosphate in the cytosol. ATP:N-acyl-D-mannosamine 6-phosphotransferase (EC 2.7.1.60), encoded by PCC7424_5352.
- N-Acetylmannosamine 6-phosphate -> N-Acetyl-D-glucosamine 6-phosphate in the cytosol. N-Acetyl-D-glucosamine 6-phosphate 2-epimerase (EC 5.1.3.9), encoded by PCC7424_5236.
- H2O + N-Acetyl-D-glucosamine 6-phosphate -> D-Glucosamine phosphate + Acetate in the cytosol. N-Acetyl-D-glucosamine-6-phosphate amidohydrolase (EC 3.5.1.25), encoded by PCC7424_2901.
- UDP-N-acetylglucosamine <-> UDP-N-acetyl-D-mannosamine in the cytosol. UDP-N-acetyl-D-glucosamine 2-epimerase (EC 5.1.3.14), encoded by PCC7424_3438.
- H2O + UDP-N-acetyl-D-mannosamine -> UDP + N-Acetyl-D-mannosamine in the cytosol. N-acetyl-D-mannosamine N-acetylmannosaminohydrolase (EC 5.1.3.14), encoded by PCC7424_3438.
- UDP-N-acetylglucosamine + Phosphoenolpyruvate -> Phosphate + UDP-N-acetylglucosamine enolpyruvate in the cytosol. Phosphoenolpyruvate:UDP-N-acetyl-D-glucosamine (EC 2.5.1.7), encoded by PCC7424_1801.
- NADH + H+ + UDP-N-acetylglucosamine enolpyruvate -> NAD + UDP-MurNAc in the cytosol. UDP-N-acetylmuramate:NADP+ oxidoreductase (EC 1.1.1.158), encoded by PCC7424_2223.
- H+ + NADPH + UDP-N-acetylglucosamine enolpyruvate -> NADP + UDP-MurNAc in the cytosol. UDP-N-acetylmuramate:NADP+ oxidoreductase (EC 1.1.1.158), encoded by PCC7424_2223.
- H+ + UDP-glucose + Sulfite <-> H2O + UDP-6-sulfoquinovose in the cytosol. UDP-6-sulfo-6-deoxyglucose sulfohydrolase (EC 3.13.1.1), encoded by PCC7424_4915.
- H2O + Chitobiose -> 2 N-Acetyl-D-glucosamine in the cytosol. Hexosaminidase (EC 3.2.1.52), encoded by PCC7424_1868.